# Traf3 (TNF receptor-associated factor 3)

Organism: Mus musculus
Source: PhosphoSitePlus regulatory sites

Modified sites with a known effect (1):
- S29 phosphorylation: QPDRGAGsVLVPEQG | process: cell growth, induced; apoptosis, inhibited; transcription, induced; signaling pathway regulation | note: induces NIK stabilization and NF-kB signaling | PMID 34255829

Protein type: UBIQUITIN LIGASE; Ubiquitin conjugating system; Ubiquitin ligase
UniProt: Q60803
